Cystamine
Mus musculus, Comparative Toxicogenomics Database, MeSH D003538

Effects on cell and tissue processes:
- Cystamine inhibits the reaction [Hydrogen Peroxide results in increased apoptotic process], in Tumor Cells, Cultured (PMID 15135655)
